T-box(Val) regulon
Clostridium sp. OhILAs, RegPrecise 3

Biological process: Amino acid metabolism
Effector: Val-tRNA
Regulator family: RF00230
Regulog: T-box(Val) - Clostridiaceae
Regulator type: RNA regulatory element
Size: 1 genes in 1 operons
Method: comparative genomics reconstruction; positions are relative to the first gene's start codon

Regulated operons:
Operon valS
  Element: GATATCAACAATGAT... at -283 (score 128)
  valS (Clos_2038): Valyl-tRNA synthetase (EC 6.1.1.9)
